peroxisome biogenesis enabled by pex2 (D.rerio)
GO-CAM causal activity model. Organism: Danio rerio.

Activities:
1. activity of pex2 [PMID 34016526]
   is causally upstream of or within peroxisome organization [PMID 34016526]
Other statements:
- molecular_function
- peroxisome organization
- pex2

Gene products: pex2